Organism: Homo sapiens

Regulation collected from pathway and interaction resources:
AR (Androgen receptor) regulates transcription of [this gene product] [HTRIdb; PMID 20610535]
FOXP3 (Forkhead box protein P3) regulates transcription of [this gene product] [HTRIdb; PMID 20554955]

Intercellular roles and location: cell surface, intracellular, plasma membrane, plasma membrane transmembrane, transmembrane

Target: ECSCR
Identifier: Q19T08
Protein name: Endothelial cell-specific chemotaxis regulator